phthalate 3,4-dioxygenase subunit beta
KEGG ortholog K18252
Symbol: phtAb
EC: 1.14.12.-

## Reactions catalysed
Phthalate + Oxygen + NADH + H+ <=> Phthalate 3,4-cis-dihydrodiol + NAD+ (R09227)

## Pathways
Polycyclic aromatic hydrocarbon degradation (map00624)
Metabolic pathways (map01100)
Microbial metabolism in diverse environments (map01120)
Degradation of aromatic compounds (map01220)

## Modules
Phthalate degradation, phthalate => protocatechuate (M00636)

## Functional classification
Dioxygenases [br01602.html] > Dioxygenases in aromatic ring cleavage

## References
Stingley RL et al. Molecular characterization of a phenanthrene degradation pathway in Mycobacterium vanbaalenii PYR-1. Biochem Biophys Res Commun 322:133-46 (2004) doi:10.1016/j.bbrc.2004.07.089
